A KEGG BRITE hierarchy (part 26 of 34)

## 3. Hydrolase reactions
      R04452 2-Acetyl-1-alkyl-sn-glycero-3-phosphocholine + H2O  1-Organyl-2-lyso-sn-glycero-3-phosphocholine + Acetate
    3.1.1.48
      R04070 N5-Acyl-L-ornithine ester + H2O  N5-Acyl-L-ornithine + Alcohol
    3.1.1.49
      R02381 Sinapine + H2O  Sinapate + Choline
    3.1.1.50
      R02042 Wax ester + H2O  Long-chain alcohol + Long-chain carboxylate
    3.1.1.51
      R04119 Phorbol 12,13-dibutanoate + H2O  Phorbol 13-butanoate + Butanoic acid
    3.1.1.52
      R03360 1-Phosphatidyl-D-myo-inositol + H2O  1-Acylglycerophosphoinositol + Carboxylate
    3.1.1.53
      R01810 N-Acetyl-O-acetylneuraminate + H2O  N-Acetylneuraminate + Acetate
      R08600 N-Acetyl-4-O-acetylneuraminate + H2O  N-Acetylneuraminate + Acetate
      R08601 N-Acetyl-9-O-acetylneuraminate + H2O  N-Acetylneuraminate + Acetate
    3.1.1.54
      R04490 5-(4-Acetoxybut-1-ynyl)-2,2'-bithiophene + H2O  5-(4-Hydroxybut-1-ynyl)-2,2'-bithiophene + Acetate
    3.1.1.55
      R02942 Aspirin + H2O  Salicylate + Acetate
    3.1.1.56
      R04141 4-Methylumbelliferyl acetate + H2O  4-Methylumbelliferone + Acetate
    3.1.1.57
      R04277 2-Pyrone-4,6-dicarboxylate + H2O  (1E)-4-Oxobut-1-ene-1,2,4-tricarboxylate
    3.1.1.58
      R04146 N-Acetyl-D-galactosaminoglycan + H2O  D-Galactosaminoglycan + Acetate
    3.1.1.59
      R08149 Juvenile hormone III + H2O  Juvenile hormone III acid + Methanol
      R10983 Juvenile hormone I + H2O  Juvenile hormone I acid + Methanol
      R04608 Juvenile hormone II + H2O  Juvenile hormone II acid + Methanol
      R08150 (10S)-Juvenile hormone III diol + H2O  (10S)-Juvenile hormone III acid diol + Methanol
    3.1.1.60
      R04202 Bis(2-ethylhexyl)phthalate + H2O  Mono-(2-ethylhexyl)phthalate + 2-Ethylhexan-1-ol
    3.1.1.61
      R02624 Protein glutamate methyl ester + H2O  Protein glutamate + Methanol
    3.1.1.63
      R03049 11-cis-Retinyl palmitate + H2O  11-cis-Retinol + Hexadecanoic acid
    3.1.1.64
      R08388 Retinyl ester + H2O  11-cis-Retinol + Fatty acid
    3.1.1.65
      R03772 L-Rhamnono-1,4-lactone + H2O  L-Rhamnonate
    3.1.1.66
      R04525 5-(3,4-Diacetoxybut-1-ynyl)-2,2'-bithiophene + H2O  5-(3-Hydroxy-4-acetoxybut-1-ynyl)-2,2'-bithiophene + Acetate
    3.1.1.67
      R02682 Long-chain-fatty-acyl ethyl ester + H2O  Long-chain fatty acid + Ethanol
    3.1.1.68
      R02428 D-Xylono-1,4-lactone + H2O  D-Xylonate
    3.1.1.70
      R03612 Cetraxate benzyl ester + H2O  Cetraxate + Benzyl alcohol
    3.1.1.71
      R04043 1-Alkyl-2-acetyl-sn-glycerol + H2O  1-Alkyl-sn-glycerol + Acetate
    3.1.1.73
      R07292 Feruloyl-polysaccharide + H2O  Ferulate + Polysaccharide
    3.1.1.74
      R05793 Cutin + H2O  Cutin monomer
    3.1.1.75
      R05797 Poly[(R)-3-hydroxybutanoate]n-x + H2O  Poly[(R)-3-hydroxybutanoate]n-x + Poly[(R)-3-hydroxybutanoate]x
      R05118 Poly-beta-hydroxybutyrate + H2O  Poly[(R)-3-hydroxybutanoate]x + (R)-3-((R)-3-Hydroxybutanoyloxy)butanoate
    3.1.1.76
      R05796 Poly[(R)-3-hydroxyoctanoate]n + H2O  Poly[(R)-3-hydroxyoctanoate]n + Poly[(R)-3-hydroxyoctanoate]x
    3.1.1.77
      R05792 3-(Acyloxy)acyl group of bacterial toxin + 2 H2O  3-Hydroxyacyl group of bacterial toxin + 2 Fatty acid
    3.1.1.78
      R05825 Polyneuridine aldehyde + H2O  16-Epivellosimine + CO2 + Methanol
    3.1.1.79
      R01369 Triacylglycerol + H2O  Diacylglycerol + Carboxylate
      R05209 Diacylglycerol + H2O  1-Acylglycerol + Carboxylate
      R07293 1-Acylglycerol + H2O  Glycerol + Carboxylate
    3.1.1.80
      R05880 17-O-Acetylnorajmaline + H2O  Norajmaline + Acetate
      R07513 17-O-Acetylajmaline + H2O  Ajmaline + Acetate
    3.1.1.81
      R08970 N-Acyl-L-homoserine lactone + H2O  N-Acyl-L-homoserine
    3.1.1.82
      R08974 Pheophorbide a + H2O  Pyropheophorbide a + Methanol + CO2
      R08975 Pheophorbide a + H2O  C-13(2)-Carboxypyropheophorbide a + Methanol
      R08976 C-13(2)-Carboxypyropheophorbide a  Pyropheophorbide a + CO2
    3.1.1.83
      R06390 (4R,7R)-4-Isopropenyl-7-methyl-2-oxo-oxepanone + H2O  (3R)-6-Hydroxy-3-isopropenyl-heptanoate
      R06392 (4S,7R)-4-Isopropenyl-7-methyl-2-oxo-oxepanone + H2O  (3S)-6-Hydroxy-3-isopropenyl-heptanoate
      R08979 7-Isopropyl-4-methyloxepan-2-one + H2O  6-Hydroxy-3,7-dimethyloctanoate
      R03751 epsilon-Caprolactone + H2O  6-Hydroxyhexanoic acid
      R06391 (3S,6R)-6-Isopropenyl-3-methyl-2-oxo-oxepanone + H2O  (5R)-6-Hydroxy-5-isopropenyl-2-methylhexanoate
      R06393 (3S,6S)-6-Isopropenyl-3-methyl-2-oxo-oxepanone + H2O  (5S)-6-Hydroxy-5-isopropenyl-2-methylhexanoate
    3.1.1.84
      R06728 Cocaine + H2O  Ecgonine methyl ester + Benzoate
    3.1.1.85
      R09725 Pimeloyl-[acyl-carrier protein] methyl ester + H2O  Pimeloyl-[acyl-carrier protein] + Methanol
    3.1.1.87
      R09674 Fumonisin B1 + 2 H2O  Aminopentol + 2 Propane-1,2,3-tricarboxylate
    3.1.1.88
      R09724 trans-Permethrin + H2O  (3-Phenoxyphenyl)methanol + (1S,3R)-3-(2,2-Dichloroethenyl)-2,2-dimethylcyclopropanecarboxylate
    3.1.1.90
      R09826 Retinyl ester + H2O  13-cis-Retinol + Fatty acid
    3.1.1.91
      R10135 2-Oxo-3-(5-oxofuran-2-ylidene)propanoate + H2O  Maleylpyruvate
    3.1.1.92
      R05420 4-Sulfolactone + H2O  HSO3- + 2-Maleylacetate + H+
    3.1.1.93
      R10134 Mycophenolic acid O-acyl-glucuronide + H2O  Mycophenolate + D-Glucuronate
    3.1.1.94
      R10398 Versiconol acetate + H2O  Versiconol + Acetate
      R10401 Versiconal hemiacetal acetate + H2O  Versiconal + Acetate
    3.1.1.95
      R10545 Aclacinomycin T + H2O  15-Demethylaclacinomycin T + Methanol
      R09337 epsilon-Rhodomycin T + H2O  15-Demethoxy-epsilon-rhodomycin + Methanol
    3.1.1.97
      R11166 Peptide diphthine methyl ester + H2O  Peptide diphthine + Methanol
    3.1.1.98
      R11202 [Wnt]-O-(9Z)-hexadec-9-enoyl-L-serine + H2O  [Wnt]-L-serine + (9Z)-Hexadecenoic acid
    3.1.1.99
      R11242 6-Deoxy-6-sulfo-D-glucono-1,5-lactone + H2O  6-Deoxy-6-sulfo-D-gluconate
    3.1.1.100
      R09061 Chlorophyllide + H2O  8-Ethyl-12-methyl-3-vinylbacteriochlorophyllide d + Methanol + CO2
    3.1.1.101
      R11540 Poly(ethylene terephthalate)(n) + H2O  Poly(ethylene terephthalate)(n-1) + 4-(2-Hydroxyethoxycarbonyl)benzoate
    3.1.1.102
      R11541 4-(2-Hydroxyethoxycarbonyl)benzoate + H2O  Terephthalate + Ethylene glycol
    3.1.1.103
      R11965 Wall teichoic acid + n H2O  Wall teichoic acid + n D-Alanine
    3.1.1.104
      R12248 D-Xylono-1,4-lactone 5-phosphate + H2O  5-Phospho-D-xylonate
      R12249 L-Arabino-1,4-lactone 5-phosphate + H2O  5-Phospho-L-arabinate
    3.1.1.105
      R12347 3-O-Acetylpapaveroxine + H2O  Narcotine hemiacetal + Acetate
      R11693 3-O-Acetylpapaveroxine + H2O  Papaveroxine + Acetate
      R11694 4'-O-Desmethyl-3-O-acetylpapaveroxine + H2O  4'-O-Desmethylpapaveroxine + Acetate
    3.1.1.106
      R12390 3''-O-Acetyl-ADP-D-ribose + H2O  ADP-ribose + Acetate
      R12391 O-Acetyl-ADP-ribose + H2O  ADP-ribose + Acetate
    3.1.1.107
      R12473 Enterochelin + H2O  N-(2,3-Dihydroxybenzoyl)-L-serine trimer
      R12474 Triglucosyl-enterobactin + H2O  Triglucosyl-(2,3-dihydroxybenzoylserine)3
      R12475 Diglucosyl-enterobactin + H2O  Diglucosyl-(2,3-dihydroxybenzoylserine)3
      R12476 Monoglucosyl-enterobactin + H2O  Monoglucosyl-(2,3-dihydroxybenzoylserine)3
    3.1.1.110
      R02427 D-Xylonolactone + H2O  D-Xylonate
    3.1.1.111
      R04034 Phosphatidylserine + H2O  2-Acyl-sn-glycero-3-phosphoserine + Fatty acid
      R12537 1-Acyl-sn-glycero-3-phosphoserine + H2O  Glycerophosphoserine + Fatty acid
    3.1.1.112
      R12516 Isoamyl acetate + H2O  3-Methylbutanol + Acetate
    3.1.1.113
      R12515 Ethyl acetate + H2O  Acetate + Ethanol
    3.1.1.114
      R10705 Methyl acetate + H2O  Acetate + Methanol
    3.1.1.115
      R12670 D-Apionolactone + H2O  D-Apionate
    3.1.1.117
      R12748 4-O-Methyl-D-glucopyranuronate ester + H2O  4-O-Methyl-D-glucuronic acid + Alcohol
    3.1.1.118
      R12795 1-Phosphatidyl-D-myo-inositol + H2O  2-Acyl-sn-glycero-3-phospho-1D-myo-inositol + Fatty acid
      R12796 Phosphatidate + H2O  2-Acyl-sn-glycerol 3-phosphate + Fatty acid
    3.1.1.120
      R10689 L-Fucono-1,5-lactone + H2O  L-Fuconate
    3.1.1.121
      R13190 Ergosteryl-3beta-O-L-aspartate + H2O  Ergosterol + L-Aspartate
    3.1.1.122
      R13238 Carbendazim + H2O  2-Aminobenzimidazole + CO2 + Methanol
      R13239 Carbendazim + H2O  N-(1H-1,3-Benzodiazol-2-yl)carbamate + Methanol
      R13240 N-(1H-1,3-Benzodiazol-2-yl)carbamate  2-Aminobenzimidazole + CO2
    3.1.1.123
      R13330 17-Dehydropreakuammicine + H2O  Norfluorocurarine + Methanol + CO2
    3.1.1.124
      R13523 Punicalagin  Punicalin + Ellagic acid
      R13524 Punicalagin + 2 H2O  Punicalin + Hexahydroxydiphenic acid
      R13525 Hexahydroxydiphenic acid  Ellagic acid + 2 H2O
    3.1.1.125
      R13620 6-Deoxy-6-sulfo-D-galactono-1,5-lactone + H2O  6-Deoxy-6-sulfo-D-galactonate
    3.1.1.-
      R02368 Retinyl palmitate + H2O  Retinol + Hexadecanoic acid
      R06729 Ecgonine methyl ester + H2O  Ecgonine + Methanol
      R07677 L-Ascorbate 6-phosphate + H2O  3-Dehydro-L-gulonate 6-phosphate
      R07680 L-Galactono-1,4-lactone + H2O  L-Galactonate
      R09038 Cardiolipin + H2O  Monolysocardiolipin + Fatty acid
      R09105 4-Hydroxyphenyl-4-hydroxybenzoate + H2O  4-Hydroxybenzoate + Hydroquinone
      R09226 4-Methyl-3-oxoadipate-enol-lactone + H2O  4-Methyl-3-oxoadipate
      R09846 Protein C-terminal S-farnesyl-L-cysteine + Methanol  Protein C-terminal S-farnesyl-L-cysteine methyl ester + H2O
      R10211 S-(5-Hydroxy-2-furoyl)-CoA + H2O  2-Oxoglutaryl-CoA
      R10701 5-O-Caffeoylshikimic acid + H2O  Caffeate + Shikimate
      R10980 5-Valerolactone + H2O  5-Hydroxypentanoate
      R12155 L-Galactono-1,5-lactone + H2O  L-Galactonate
      R12196 KDO2-lipid A + H2O  3'-O-Deacylated KDO2-lipid A + (R)-3-(Tetradecanoyloxy)tetradecanoic acid
      R12198 Lipid IVB + H2O  Deacyl-lipid IVB + (R)-3-Hydroxymyristic acid
      R12199 2,3,2'3'-Tetrakis(3-hydroxytetradecanoyl)-D-glucosaminyl-1,6-beta-D-glucosamine 1,4'-bisphosphate + H2O  Deacyl-lipid IVA + (R)-3-Hydroxymyristic acid
      R12204 4'-Dephosphorylated 1-PEtN-KDO-lipid A + H2O  H. pylori KDO-lipid A + (R)-3-(Tetradecanoyloxy)hexadecanoic acid
      R13394 C22963 + H2O  C22964 + Unsaturated fatty acid
      R13395 C22966 + H2O  C22967 + Unsaturated fatty acid
  3.1.2 Thioester hydrolases
    3.1.2.1
      R00227 Acetyl-CoA + H2O  CoA + Acetate
    3.1.2.2
      R01274 Palmitoyl-CoA + H2O  CoA + Hexadecanoic acid
      R08174 Stearoyl-CoA + H2O  CoA + Octadecanoic acid
      R08175 Eicosanoyl-CoA + H2O  CoA + Icosanoic acid
      R08176 Oleoyl-CoA + H2O  CoA + (9Z)-Octadecenoic acid
      R08177 Linoleoyl-CoA + H2O  CoA + Linoleate
      R08178 (9Z,12Z,15Z)-Octadecatrienoyl-CoA + H2O  CoA + (9Z,12Z,15Z)-Octadecatrienoic acid
      R08179 (5Z,8Z,11Z,14Z,17Z)-Icosapentaenoyl-CoA + H2O  CoA + (5Z,8Z,11Z,14Z,17Z)-Icosapentaenoic acid
      R08180 (4Z,7Z,10Z,13Z,16Z,19Z)-Docosahexaenoyl-CoA + H2O  CoA + (4Z,7Z,10Z,13Z,16Z,19Z)-Docosahexaenoic acid
      R08181 gamma-Linolenoyl-CoA + H2O  CoA + (6Z,9Z,12Z)-Octadecatrienoic acid
      R08182 8,11,14-Eicosatrienoyl-CoA + H2O  CoA + Dihomo-gamma-linolenate
      R08183 Arachidonyl-CoA + H2O  CoA + Arachidonate
      R09450 Long-chain acyl-CoA + H2O  Long-chain fatty acid + CoA
    3.1.2.3
      R00407 Succinyl-CoA + H2O  CoA + Succinate
    3.1.2.4
      R03352 3-Hydroxy-2-methylpropanoyl-CoA + H2O  3-Hydroxy-2-methylpropanoate + CoA
      R03158 3-Hydroxypropanoate + CoA  3-Hydroxypropionyl-CoA + H2O
      R05064 (S)-3-Hydroxyisobutyryl-CoA + H2O  CoA + (S)-3-Hydroxyisobutyrate
    3.1.2.5
      R02083 (S)-3-Hydroxy-3-methylglutaryl-CoA + H2O  CoA + 3-Hydroxy-3-methylglutarate
    3.1.2.6
      R04090 S-(2-Hydroxyacyl)glutathione + H2O  Glutathione + 2-Hydroxy carboxylate
      R01736 (R)-S-Lactoylglutathione + H2O  Glutathione + (R)-Lactate
    3.1.2.7
      R00547 S-Acylglutathione + H2O  Carboxylate + Glutathione
    3.1.2.10
      R00521 Formyl-CoA + H2O  CoA + Formate
    3.1.2.11
      R01358 Acetoacetyl-CoA + H2O  Acetoacetate + CoA
    3.1.2.12
      R00527 S-Formylglutathione + H2O  Formate + Glutathione
    3.1.2.13
      R00499 S-Succinylglutathione + H2O  Glutathione + Succinate
    3.1.2.14
      R02814 Oleoyl-[acyl-carrier protein] + H2O  Acyl-carrier protein + (9Z)-Octadecenoic acid
      R01706 Hexadecanoyl-[acp] + H2O  Acyl-carrier protein + Hexadecanoic acid
      R04014 Dodecanoyl-[acyl-carrier protein] + H2O  Acyl-carrier protein + Dodecanoic acid
      R08159 Tetradecanoyl-[acp] + H2O  Acyl-carrier protein + Tetradecanoic acid
      R08162 Hexadecenoyl-[acyl-carrier protein] + H2O  Acyl-carrier protein + (9Z)-Hexadecenoic acid
      R08163 Octadecanoyl-[acyl-carrier protein] + H2O  Acyl-carrier protein + Octadecanoic acid
      R12329 Long-chain acyl-[acyl-carrier protein] + H2O  Acyl-carrier protein + Long-chain fatty acid
    3.1.2.16
      R04450 Acetyl-[citrate (pro-3S)-lyase] + H2O  Holo-[citrate (pro-3S)-lyase] + Acetate
    3.1.2.17
      R02764 (S)-Methylmalonyl-CoA + H2O  Methylmalonate + CoA
    3.1.2.18
      R00383 Acyl-CoA + H2O  CoA + Carboxylate
    3.1.2.19
      R00383 Acyl-CoA + H2O  CoA + Carboxylate
    3.1.2.20
      R00383 Acyl-CoA + H2O  CoA + Carboxylate
      R01274 Palmitoyl-CoA + H2O  CoA + Hexadecanoic acid
    3.1.2.21
      R04014 Dodecanoyl-[acyl-carrier protein] + H2O  Acyl-carrier protein + Dodecanoic acid
      R08157 Octanoyl-[acp] + H2O  Acyl-carrier protein + Octanoic acid
      R08158 Decanoyl-[acp] + H2O  Acyl-carrier protein + Decanoic acid
      R12329 Long-chain acyl-[acyl-carrier protein] + H2O  Acyl-carrier protein + Long-chain fatty acid
    3.1.2.22
      R01705 Hexadecanoic acid + Protein  Palmitoyl-protein + H2O
      R01274 Palmitoyl-CoA + H2O  CoA + Hexadecanoic acid
      R08602 S-Palmitoylprotein + H2O  Hexadecanoic acid + [Protein]-L-cysteine
    3.1.2.23
      R01301 4-Hydroxybenzoyl-CoA + H2O  4-Hydroxybenzoate + CoA
    3.1.2.25
      R07294 Phenylglyoxylyl-CoA + H2O  alpha-Oxo-benzeneacetic acid + CoA
    3.1.2.27
      R07296 Choloyl-CoA + H2O  Cholic acid + CoA
      R03974 Chenodeoxycholate + CoA  Chenodeoxycholoyl-CoA + H2O
    3.1.2.28
      R07262 1,4-Dihydroxy-2-naphthoyl-CoA + H2O  1,4-Dihydroxy-2-naphthoate + CoA
    3.1.2.29
      R09643 Fluoroacetyl-CoA + H2O  Fluoroacetate + CoA
    3.1.2.30
      R10612 L-Malyl-CoA + H2O  (S)-Malate + CoA
    3.1.2.31
      R11187 Dihydromonacolin L-[acyl-carrier protein] + H2O  Acyl-carrier protein + Dihydromonacolin L acid
    3.1.2.32
      R11542 (2-Aminobenzoyl)acetyl-CoA + H2O  (2-Aminobenzoyl)acetate + CoA
    3.1.2.33
      R13307 Betaine-CoA + H2O  Betaine + CoA
    3.1.2.34
      R13621 (3R)-Atrochrysone-2-carbonyl-[acyl-carrier protein] + H2O  (3R)-Atrochrysone-2-carboxylate + Acyl-carrier protein
    3.1.2.35
      R13622 6-Hydroxymusizin-2-carbonyl-[acyl-carrier protein] + H2O  6-Hydroxymusizin carboxylate + Acyl-carrier protein
      R13623 6-Hydroxymusizin carboxylate  6-Hydroxymusizin + CO2
      R13624 6-Hydroxymusizin-2-carbonyl-[acyl-carrier protein] + H2O  6-Hydroxymusizin + CO2 + Acyl-carrier protein
    3.1.2.-
      R01274 Palmitoyl-CoA + H2O  CoA + Hexadecanoic acid
      R05592 2-Oxocyclohexane-1-carbonyl-CoA + H2O  Pimeloyl-CoA
      R06415 3-Isopropylbut-3-enoyl-CoA + H2O  3-Isopropyl-3-butenoic acid + CoA
      R08184 Docosanoyl-CoA + H2O  CoA + Docosanoic acid
      R08185 Tetracosanoyl-CoA + H2O  CoA + Tetracosanoic acid
      R08186 Icosenoyl-CoA + H2O  CoA + Icosenoic acid
      R08187 Docosenoyl-CoA + H2O  CoA + Erucic acid
      R08188 Tetracosenoyl-CoA + H2O  CoA + (15Z)-Tetracosenoic acid
      R08189 (7Z,10Z,13Z,16Z,19Z)-Docosapentaenoyl-CoA + H2O  CoA + (7Z,10Z,13Z,16Z,19Z)-Docosapentaenoic acid
      R08190 (11Z,14Z)-Icosadienoyl-CoA + H2O  CoA + Icosadienoic acid
      R08191 (7Z,10Z,13Z,16Z)-Docosatetraenoyl-CoA + H2O  CoA + Adrenic acid
      R08192 (11Z,14Z,17Z)-Icosatrienoyl-CoA + H2O  CoA + Icosatrienoic acid
      R08273 (13Z,16Z)-Docosadienoyl-CoA + H2O  CoA + (13Z,16Z)-Docosadienoic acid
      R09840 Phenylacetyl-CoA + H2O  Phenylacetic acid + CoA
  3.1.3 Phosphoric-monoester hydrolases
    3.1.3.1
      R00626 Orthophosphoric monoester + H2O  Alcohol + Orthophosphate
      R01010 Glycerone phosphate + H2O  Glycerone + Orthophosphate
      R02135 Thiamin monophosphate + H2O  Thiamine + Orthophosphate
      R03024 4-Nitrophenyl phosphate + H2O  4-Nitrophenol + Orthophosphate
      R04620 7,8-Dihydroneopterin 3'-triphosphate + 3 H2O  7,8-Dihydroneopterin + 3 Orthophosphate
    3.1.3.2
      R00626 Orthophosphoric monoester + H2O  Alcohol + Orthophosphate
      R00548 FMN + H2O  Riboflavin + Orthophosphate
      R01010 Glycerone phosphate + H2O  Glycerone + Orthophosphate
      R02135 Thiamin monophosphate + H2O  Thiamine + Orthophosphate
      R03024 4-Nitrophenyl phosphate + H2O  4-Nitrophenol + Orthophosphate
      R11527 1-Acyl-sn-glycerol 3-phosphate + H2O  1-Acylglycerol + Orthophosphate
    3.1.3.3
      R00582 O-Phospho-L-serine + H2O  L-Serine + Orthophosphate
      R02853 O-Phospho-D-serine + H2O  D-Serine + Orthophosphate
    3.1.3.4
      R02239 Phosphatidate + H2O  1,2-Diacyl-sn-glycerol + Orthophosphate
      R04162 2-Acyl-1-alkyl-sn-glycero-3-phosphate + H2O  1-Alkyl-2-acylglycerol + Orthophosphate
      R06520 Sphinganine 1-phosphate + H2O  Sphinganine + Orthophosphate
      R06521 Sphingosine 1-phosphate + H2O  Sphingosine + Orthophosphate
      R06522 Ceramide 1-phosphate + H2O  N-Acylsphingosine + Orthophosphate
    3.1.3.5
      R07297 5'-Ribonucleotide + H2O  Ribonucleoside + Orthophosphate
      R00183 AMP + H2O  Adenosine + Orthophosphate
      R00511 CMP + H2O  Cytidine + Orthophosphate
      R00963 UMP + H2O  Uridine + Orthophosphate
      R01126 IMP + H2O  Inosine + Orthophosphate
      R01227 GMP + H2O  Guanosine + Orthophosphate
      R01569 dTMP + H2O  Thymidine + Orthophosphate
      R01664 dCMP + H2O  Deoxycytidine + Orthophosphate
      R01968 dGMP + H2O  Deoxyguanosine + Orthophosphate
      R02088 dAMP + H2O  Deoxyadenosine + Orthophosphate
      R02102 dUMP + H2O  Deoxyuridine + Orthophosphate
      R02323 Nicotinamide D-ribonucleotide + H2O  Nicotinamide-beta-riboside + Orthophosphate
      R02719 Xanthosine 5'-phosphate + H2O  Xanthosine + Orthophosphate
      R03346 Nicotinate D-ribonucleotide + H2O  Nicotinate D-ribonucleoside + Orthophosphate
      R12958 2'-Deoxyinosine 5'-phosphate + H2O  Deoxyinosine + Orthophosphate
    3.1.3.6
      R03060 3'-Ribonucleotide + H2O  Ribonucleoside + Orthophosphate
      R01562 3'-AMP + H2O  Adenosine + Orthophosphate
      R01877 3'-UMP + H2O  Uridine + Orthophosphate
      R02148 Guanosine 3'-phosphate + H2O  Guanosine + Orthophosphate
      R02370 3'-CMP + H2O  Cytidine + Orthophosphate
    3.1.3.7
      R00188 Adenosine 3',5'-bisphosphate + H2O  AMP + Orthophosphate
      R00508 3'-Phosphoadenylyl sulfate + H2O  Adenylyl sulfate + Orthophosphate
    3.1.3.8
      R03371 Phytic acid + H2O  D-myo-Inositol 1,2,4,5,6-pentakisphosphate + Orthophosphate
    3.1.3.9
      R00303 D-Glucose 6-phosphate + H2O  D-Glucose + Orthophosphate
      R01788 alpha-D-Glucose 6-phosphate + H2O  alpha-D-Glucose + Orthophosphate
    3.1.3.10
      R00304 D-Glucose 1-phosphate + H2O  D-Glucose + Orthophosphate
      R00947 D-Glucose 1-phosphate + H2O  alpha-D-Glucose + Orthophosphate
    3.1.3.11
      R00762 D-Fructose 1,6-bisphosphate + H2O  D-Fructose 6-phosphate + Orthophosphate
      R01845 Sedoheptulose 1,7-bisphosphate + H2O  Sedoheptulose 7-phosphate + Orthophosphate
      R04780 beta-D-Fructose 1,6-bisphosphate + H2O  beta-D-Fructose 6-phosphate + Orthophosphate
    3.1.3.12
      R02778 alpha,alpha'-Trehalose 6-phosphate + H2O  alpha,alpha-Trehalose + Orthophosphate
      R06228 Trehalose 6-phosphate + H2O  Trehalose + Orthophosphate
    3.1.3.14
      R04317 S-Methyl-3-phospho-1-thio-D-glycerate + H2O  S-Methyl-1-thio-D-glycerate + Orthophosphate
    3.1.3.15
      R03013 L-Histidinol phosphate + H2O  L-Histidinol + Orthophosphate
    3.1.3.16
      R00164 Phosphoprotein + H2O  Protein + Orthophosphate
    3.1.3.17
      R00077 Phosphorylase a + 4 H2O  2 Phosphorylase b + 4 Orthophosphate
    3.1.3.18
      R01334 2-Phosphoglycolate + H2O  Glycolate + Orthophosphate
    3.1.3.19
      R01043 Glycerol 2-phosphate + H2O  Glycerol + Orthophosphate
    3.1.3.20
      R01748 2-Phospho-D-glycerate + H2O  D-Glycerate + Orthophosphate
    3.1.3.21
      R08658 DL-Glycerol 1-phosphate + H2O  Glycerol + Orthophosphate
      R00841 sn-Glycerol 3-phosphate + H2O  Glycerol + Orthophosphate
      R07298 sn-Glycerol 1-phosphate + H2O  Glycerol + Orthophosphate
    3.1.3.22
      R02167 D-Mannitol 1-phosphate + H2O  Mannitol + Orthophosphate
    3.1.3.23
      R00804 Sugar phosphate + H2O  Sugar + Orthophosphate
    3.1.3.24
      R00805 Sucrose 6'-phosphate + H2O  Sucrose + Orthophosphate
      R06211 Sucrose 6'-phosphate + H2O  Sucrose + Orthophosphate
    3.1.3.25
      R07343 myo-Inositol phosphate + H2O  myo-Inositol + Orthophosphate
      R01185 Inositol 1-phosphate + H2O  myo-Inositol + Orthophosphate
      R01186 myo-Inositol 4-phosphate + H2O  myo-Inositol + Orthophosphate
      R01187 1D-myo-Inositol 3-phosphate + H2O  myo-Inositol + Orthophosphate
    3.1.3.26
      R03372 Phytic acid + H2O  Inositol 1,2,3,5,6-pentakisphosphate + Orthophosphate
    3.1.3.27
      R02029 Phosphatidylglycerophosphate + H2O  Phosphatidylglycerol + Orthophosphate
    3.1.3.28
      R03969 3-(ADP)-2-phosphoglycerate + H2O  3-(ADP)-glycerate + Orthophosphate
    3.1.3.29
      R02597 N-Acylneuraminate 9-phosphate + H2O  N-Acylneuraminate + Orthophosphate
      R01805 N-Acetylneuraminate 9-phosphate + H2O  N-Acetylneuraminate + Orthophosphate
    3.1.3.32
      R02248 3'-Phosphopolynucleotide + H2O  Polynucleotide + Orthophosphate
    3.1.3.33
      R02249 5'-Phosphopolynucleotide + H2O  Polynucleotide + Orthophosphate
    3.1.3.34
      R02751 Deoxynucleoside 3'-phosphate + H2O  Deoxynucleoside + Orthophosphate
    3.1.3.35
      R01569 dTMP + H2O  Thymidine + Orthophosphate
    3.1.3.36
      R04404 1-Phosphatidyl-D-myo-inositol 4,5-bisphosphate + H2O  1-Phosphatidyl-1D-myo-inositol 4-phosphate + Orthophosphate
      R09827 Phosphatidylinositol-3,4,5-trisphosphate + H2O  1-Phosphatidyl-1D-myo-inositol 3,4-bisphosphate + Orthophosphate
    3.1.3.37
      R01845 Sedoheptulose 1,7-bisphosphate + H2O  Sedoheptulose 7-phosphate + Orthophosphate
    3.1.3.38
      R01511 3-Phospho-D-glycerate + H2O  D-Glycerate + Orthophosphate
    3.1.3.39
      R02228 Streptomycin 6-phosphate + H2O  Streptomycin + Orthophosphate
    3.1.3.40
      R03496 1-Guanidino-1-deoxy-scyllo-inositol 4-phosphate + H2O  1-Guanidino-1-deoxy-scyllo-inositol + Orthophosphate
    3.1.3.41
      R03024 4-Nitrophenyl phosphate + H2O  4-Nitrophenol + Orthophosphate
    3.1.3.42
      R04156 [Glycogen-synthase D] + H2O  [Glycogen-synthase I] + Orthophosphate
    3.1.3.43
      R03450 [Pyruvate dehydrogenase (acetyl-transferring)] phosphate + H2O  [Pyruvate dehydrogenase (acetyl-transferring)] + Orthophosphate
    3.1.3.44
      R03273 [Acetyl-CoA carboxylase] phosphate + H2O  [Acetyl-CoA carboxylase] + Orthophosphate
    3.1.3.45
      R03350 3-Deoxy-D-manno-octulosonate 8-phosphate + H2O  3-Deoxy-D-manno-octulosonate + Orthophosphate
    3.1.3.46
      R00763 beta-D-Fructose 2,6-bisphosphate + H2O  D-Fructose 6-phosphate + Orthophosphate
      R02731 beta-D-Fructose 2,6-bisphosphate + H2O  beta-D-Fructose 6-phosphate + Orthophosphate
    3.1.3.47
      R04542 [Hydroxymethylglutaryl-CoA reductase (NADPH)] phosphate + H2O  [Hydroxymethylglutaryl-CoA reductase (NADPH)] + Orthophosphate
    3.1.3.48
      R02585 Protein tyrosine phosphate + H2O  Protein tyrosine + Orthophosphate
    3.1.3.49
      R03993 [Pyruvate kinase] phosphate + H2O  [Pyruvate kinase] + Orthophosphate
    3.1.3.50
      R02866 Sorbitol 6-phosphate + H2O  D-Sorbitol + Orthophosphate
    3.1.3.51
      R01003 Dolichyl phosphate + H2O  Dolichol + Orthophosphate
    3.1.3.52
      R03515 [3-Methyl-2-oxobutanoate dehydrogenase (2-methylpropanoyl-transferring)] phosphate + H2O  [3-Methyl-2-oxobutanoate dehydrogenase (2-methylpropanoyl-transferring)] + Orthophosphate
    3.1.3.53
      R03151 Myosin light chain phosphate + H2O  Myosin light chain + Orthophosphate
    3.1.3.54
      R02730 beta-D-Fructose 2,6-bisphosphate + H2O  beta-D-Fructose 2-phosphate + Orthophosphate
    3.1.3.55
      R02885 Caldesmon phosphate + H2O  Caldesmon + Orthophosphate
    3.1.3.56
      R03394 D-myo-Inositol 1,4,5-trisphosphate + H2O  1D-myo-Inositol 1,4-bisphosphate + Orthophosphate
      R03430 1D-myo-Inositol 1,3,4,5-tetrakisphosphate + H2O  1D-myo-Inositol 1,3,4-trisphosphate + Orthophosphate
    3.1.3.57
      R03393 1D-myo-Inositol 1,4-bisphosphate + H2O  myo-Inositol 4-phosphate + Orthophosphate
      R03427 1D-myo-Inositol 1,3,4-trisphosphate + H2O  D-myo-Inositol 3,4-bisphosphate + Orthophosphate
    3.1.3.58
      R00303 D-Glucose 6-phosphate + H2O  D-Glucose + Orthophosphate
    3.1.3.59
      R03454 2-Acetyl-1-alkyl-sn-glycero-3-phosphate + H2O  1-Alkyl-2-acetyl-sn-glycerol + Orthophosphate
    3.1.3.60
      R00208 Phosphoenolpyruvate + H2O  Pyruvate + Orthophosphate
    3.1.3.62
      R03371 Phytic acid + H2O  D-myo-Inositol 1,2,4,5,6-pentakisphosphate + Orthophosphate
      R13243 D-myo-Inositol 1,2,4,5,6-pentakisphosphate + H2O  1D-myo-Inositol 1,2,5,6-tetrakisphosphate + Orthophosphate
      R13244 1D-myo-Inositol 1,2,5,6-tetrakisphosphate + H2O  1D-myo-Inositol 1,2,6-trisphosphate + Orthophosphate
      R13245 1D-myo-Inositol 1,2,6-trisphosphate + H2O  1D-myo-Inositol 1,2-bisphosphate + Orthophosphate
      R13246 1D-myo-Inositol 1,2-bisphosphate + H2O  1D-myo-Inositol 2-phosphate + Orthophosphate
      R03434 1D-myo-Inositol 1,3,4,5-tetrakisphosphate + H2O  D-myo-Inositol 1,4,5-trisphosphate + Orthophosphate
    3.1.3.63
      R04167 2-Carboxy-D-arabinitol 1-phosphate + H2O  2-Carboxy-D-arabinitol + Orthophosphate
    3.1.3.64
      R03363 1-Phosphatidyl-1D-myo-inositol 3-phosphate + H2O  1-Phosphatidyl-D-myo-inositol + Orthophosphate
      R03330 D-myo-Inositol 1,3-bisphosphate + H2O  Inositol 1-phosphate + Orthophosphate
      R06875 1-Phosphatidyl-1D-myo-inositol 3,4-bisphosphate + H2O  1-Phosphatidyl-1D-myo-inositol 4-phosphate + Orthophosphate
    3.1.3.66
      R07299 1-Phosphatidyl-1D-myo-inositol 3,4-bisphosphate + H2O  1-Phosphatidyl-1D-myo-inositol 3-phosphate + Orthophosphate
      R04372 D-myo-Inositol 3,4-bisphosphate + H2O  1D-myo-Inositol 3-phosphate + Orthophosphate
      R10950 1D-myo-Inositol 1,3,4-trisphosphate + H2O  D-myo-Inositol 1,3-bisphosphate + Orthophosphate
    3.1.3.67
      R04513 Phosphatidylinositol-3,4,5-trisphosphate + H2O  1-Phosphatidyl-D-myo-inositol 4,5-bisphosphate + Orthophosphate
      R03363 1-Phosphatidyl-1D-myo-inositol 3-phosphate + H2O  1-Phosphatidyl-D-myo-inositol + Orthophosphate
    3.1.3.68
      R02587 2-Deoxy-D-glucose 6-phosphate + H2O  2-Deoxy-D-glucose + Orthophosphate
      R08548 D-Fructose 1-phosphate + H2O  D-Fructose + Orthophosphate
    3.1.3.69
      R05791 2-(alpha-D-Glucosyl)-sn-glycerol 3-phosphate + H2O  2-O-(alpha-D-Glucopyranosyl)glycerol + Orthophosphate
    3.1.3.70
      R05790 2-(alpha-D-Mannosyl)-3-phosphoglycerate + H2O  2-O-(alpha-D-Mannosyl)-D-glycerate + Orthophosphate
    3.1.3.71
      R05789 (2R)-O-Phospho-3-sulfolactate + H2O  (2R)-3-Sulfolactate + Orthophosphate
    3.1.3.72
      R07583 Phytic acid + H2O  1L-myo-Inositol 1,2,3,4,6-pentakisphosphate + Orthophosphate
    3.1.3.73
      R04594 N1-(5-Phospho-alpha-D-ribosyl)-5,6-dimethylbenzimidazole + H2O  alpha-Ribazole + Orthophosphate
      R11173 Adenosylcobalamin 5'-phosphate + H2O  Cobamide coenzyme + Orthophosphate
    3.1.3.74
      R00173 Pyridoxal phosphate + H2O  Pyridoxal + Orthophosphate
      R01911 Pyridoxine + Orthophosphate  Pyridoxine phosphate + H2O
      R02494 Pyridoxamine + Orthophosphate  Pyridoxamine phosphate + H2O
    3.1.3.75
      R06870 Ethanolamine phosphate + H2O  Ethanolamine + Orthophosphate
      R06871 Choline phosphate + H2O  Choline + Orthophosphate
    3.1.3.76
      R07582 (9S,10S)-10-Hydroxy-9-(phosphonooxy)octadecanoate + H2O  (9S,10S)-9,10-Dihydroxyoctadecanoate + Orthophosphate
    3.1.3.77
      R07393 2,3-Diketo-5-methylthiopentyl-1-phosphate  2-Hydroxy-3-keto-5-methylthiopentenyl-1-phosphate
      R07394 2-Hydroxy-3-keto-5-methylthiopentenyl-1-phosphate + H2O  1,2-Dihydroxy-5-(methylthio)pent-1-en-3-one + Orthophosphate
      R07395 2,3-Diketo-5-methylthiopentyl-1-phosphate + H2O  1,2-Dihydroxy-5-(methylthio)pent-1-en-3-one + Orthophosphate
    3.1.3.78
      R08981 1-Phosphatidyl-D-myo-inositol 4,5-bisphosphate + H2O  1-Phosphatidyl-1D-myo-inositol 5-phosphate + Orthophosphate
    3.1.3.79
      R08982 beta-D-Fructofuranosyl-alpha-D-mannopyranoside 6F-phosphate + H2O  beta-D-Fructofuranosyl-alpha-D-mannopyranoside + Orthophosphate
    3.1.3.80
      R09532 2,3-Bisphospho-D-glycerate + H2O  2-Phospho-D-glycerate + Orthophosphate
    3.1.3.82
      R05647 D-glycero-beta-D-manno-Heptose 1,7-bisphosphate + H2O  D-glycero-beta-D-manno-Heptose 1-phosphate + Orthophosphate
    3.1.3.83
      R09771 D-glycero-alpha-D-manno-Heptose 1,7-bisphosphate + H2O  D-glycero-alpha-D-manno-Heptose 1-phosphate + Orthophosphate
    3.1.3.85
      R09664 2-O-(alpha-D-Glucopyranosyl)-3-phospho-D-glycerate + H2O  2-O-(alpha-D-Glucopyranosyl)-D-glycerate + Orthophosphate
    3.1.3.86
      R09827 Phosphatidylinositol-3,4,5-trisphosphate + H2O  1-Phosphatidyl-1D-myo-inositol 3,4-bisphosphate + Orthophosphate
    3.1.3.87
      R07394 2-Hydroxy-3-keto-5-methylthiopentenyl-1-phosphate + H2O  1,2-Dihydroxy-5-(methylthio)pent-1-en-3-one + Orthophosphate
    3.1.3.88
      R08899 5''-Phosphoribostamycin + H2O  Ribostamycin + Orthophosphate
    3.1.3.89
      R10776 Deoxynucleoside 5'-phosphate + H2O  Deoxynucleoside + Orthophosphate
      R01569 dTMP + H2O  Thymidine + Orthophosphate
      R01664 dCMP + H2O  Deoxycytidine + Orthophosphate
      R01968 dGMP + H2O  Deoxyguanosine + Orthophosphate
      R02088 dAMP + H2O  Deoxyadenosine + Orthophosphate
      R02102 dUMP + H2O  Deoxyuridine + Orthophosphate
      R12958 2'-Deoxyinosine 5'-phosphate + H2O  Deoxyinosine + Orthophosphate
    3.1.3.90
      R10486 Maltose 6'-phosphate + H2O  Maltose + Orthophosphate
    3.1.3.91
      R00511 CMP + H2O  Cytidine + Orthophosphate
      R10546 7-Methylguanosine 5'-phosphate + H2O  N7-Methylguanosine + Orthophosphate
    3.1.3.92
      R10547 Kanosamine 6-phosphate + H2O  Kanosamine + Orthophosphate
    3.1.3.93
      R07674 beta-L-Galactose 1-phosphate + H2O  L-Galactose + Orthophosphate
    3.1.3.94
      R10622 alpha-D-Galactose 1-phosphate + H2O  D-Galactose + Orthophosphate
    3.1.3.95
      R10928 1-Phosphatidyl-1D-myo-inositol 3,5-bisphosphate + H2O  1-Phosphatidyl-1D-myo-inositol 5-phosphate + Orthophosphate
    3.1.3.96
      R11180 Pseudouridine 5'-phosphate + H2O  Pseudouridine + Orthophosphate
    3.1.3.97
      R11188 Nucleoside 3',5'-bisphosphate + H2O  Nucleoside 5'-phosphate + Orthophosphate
      R00188 Adenosine 3',5'-bisphosphate + H2O  AMP + Orthophosphate
    3.1.3.99
      R01126 IMP + H2O  Inosine + Orthophosphate
    3.1.3.100
      R02135 Thiamin monophosphate + H2O  Thiamine + Orthophosphate
    3.1.3.101
      R11240 Validoxylamine A 7'-phosphate + H2O  Validoxylamine A + Orthophosphate
    3.1.3.102
      R00548 FMN + H2O  Riboflavin + Orthophosphate
    3.1.3.103
      R11440 3-Deoxy-D-glycero-D-galacto-non-2-ulopyranosonate 9-phosphate + H2O  3-Deoxy-D-glycero-D-galacto-non-2-ulopyranosonate + Orthophosphate
    3.1.3.104
      R07280 5-Amino-6-(5'-phospho-D-ribitylamino)uracil + H2O  5-Amino-6-(1-D-ribitylamino)uracil + Orthophosphate
    3.1.3.105
      R11785 N-Acetylmuramic acid 6-phosphate + H2O  N-Acetylmuramate + Orthophosphate
    3.1.3.106
      R11527 1-Acyl-sn-glycerol 3-phosphate + H2O  1-Acylglycerol + Orthophosphate
    3.1.3.107
      R12531 Amicoumacin A 2-phosphate + H2O  Amicoumacin A + Orthophosphate
    3.1.3.108
      R00118 NADP+ + H2O  Orthophosphate + NAD+
      R12587 NADPH + H2O  NADH + Orthophosphate
    3.1.3.109
      R13090 D-Ribulose 1,5-bisphosphate + H2O  D-Ribulose 1-phosphate + Orthophosphate
    3.1.3.110
      R10748 Pantetheine 4'-phosphate + H2O  Pantetheine + Orthophosphate
    3.1.3.111
      R13371 trans,octacis-Decaprenylphospho-beta-D-ribofuranose 5-phosphate + H2O  trans,octacis-Decaprenylphospho-beta-D-ribofuranose + Orthophosphate
    3.1.3.112
      R13364 4'-Phosphooxetanocin A + H2O  Oxetanocin A + Orthophosphate
    3.1.3.-
      R00118 NADP+ + H2O  Orthophosphate + NAD+
      R00511 CMP + H2O  Cytidine + Orthophosphate
      R00872 beta-D-Fructose 2-phosphate + H2O  D-Fructose + Orthophosphate
      R00963 UMP + H2O  Uridine + Orthophosphate
      R01126 IMP + H2O  Inosine + Orthophosphate
      R01227 GMP + H2O  Guanosine + Orthophosphate
      R01569 dTMP + H2O  Thymidine + Orthophosphate
      R01664 dCMP + H2O  Deoxycytidine + Orthophosphate
      R02102 dUMP + H2O  Deoxyuridine + Orthophosphate
      R02323 Nicotinamide D-ribonucleotide + H2O  Nicotinamide-beta-riboside + Orthophosphate
      R02706 N-Acetyl-D-mannosamine + Orthophosphate  N-Acetyl-D-mannosamine 6-phosphate + H2O
      R03346 Nicotinate D-ribonucleotide + H2O  Nicotinate D-ribonucleoside + Orthophosphate
      R06520 Sphinganine 1-phosphate + H2O  Sphinganine + Orthophosphate
      R06521 Sphingosine 1-phosphate + H2O  Sphingosine + Orthophosphate
      R06522 Ceramide 1-phosphate + H2O  N-Acylsphingosine + Orthophosphate
      R07383 2-Acyl-1-(1-alkenyl)-sn-glycero-3-phosphate + H2O  1-Alkenyl-2-acylglycerol + Orthophosphate
      R08144 trans,trans-Farnesyl diphosphate + 2 H2O  (2E,6E)-Farnesol + 2 Orthophosphate
      R11251 Salbostatin 6'-phosphate + H2O  Salbostatin + Orthophosphate
      R11281 5''-Phosphoribosylparomamine + H2O  5-Ribosylparomamine + Orthophosphate
      R11680 1-Phosphatidyl-1D-myo-inositol 4-phosphate + H2O  1-Phosphatidyl-D-myo-inositol + Orthophosphate
      R12114 8-Amino-8-demethylriboflavin 5'-phosphate + H2O  8-Amino-8-demethylriboflavin + Orthophosphate
      R12124 1-Phosphatidyl-1D-myo-inositol 3,5-bisphosphate + H2O  1-Phosphatidyl-1D-myo-inositol 3-phosphate + Orthophosphate
      R12125 1-O-(2-Acetamido-2-deoxy-alpha-D-glucopyranosyl)-1D-myo-inositol 3-phosphate + H2O  1-O-(2-Acetamido-2-deoxy-alpha-D-glucopyranosyl)-1D-myo-inositol + Orthophosphate
      R12201 H. pylori KDO2-lipid A + H2O  1-Dephospho-KDO2-lipid A + Orthophosphate
      R12203 1-PEtN-KDO-lipid A + H2O  4'-Dephosphorylated 1-PEtN-KDO-lipid A + Orthophosphate
      R12661 1-Phospho-alpha-D-galacturonate + H2O  D-Galacturonate + Orthophosphate
  3.1.4 Phosphoric-diester hydrolases
    3.1.4.2
      R01030 sn-Glycero-3-phosphocholine + H2O  Choline + sn-Glycerol 3-phosphate
      R01470 sn-Glycero-3-phosphoethanolamine + H2O  Ethanolamine + sn-Glycerol 3-phosphate
    3.1.4.3
      R01312 Phosphatidylcholine + H2O  1,2-Diacyl-sn-glycerol + Choline phosphate
      R02027 Phosphatidylglycerol + H2O  1,2-Diacyl-sn-glycerol + sn-Glycerol 3-phosphate
      R02052 Phosphatidylethanolamine + H2O  1,2-Diacyl-sn-glycerol + Ethanolamine phosphate
      R03332 1-Phosphatidyl-D-myo-inositol + H2O  Inositol 1-phosphate + 1,2-Diacyl-sn-glycerol
      R07381 O-1-Alk-1-enyl-2-acyl-sn-glycero-3-phosphoethanolamine + H2O  1-Alkenyl-2-acylglycerol + Ethanolamine phosphate
    3.1.4.4

Name of this hierarchy: Enzymatic Reactions
KEGG BRITE hierarchy br08201
